N,N'-diacetylchitobiosyldiphosphodolichol (Homo sapiens): relations recorded in Recon X
Pathway Commons derived these pairs by rule from the database's reactions. Any PMIDs belong to those reactions, and may not test the pair.

N,N'-diacetylchitobiosyldiphosphodolichol is produced from N-acetyl-D-glucosaminyldiphosphodolichol; UDP-N-acetyl-alpha-D-glucosamine(2-).
N,N'-diacetylchitobiosyldiphosphodolichol is used to produce beta-D-mannosyldiacetylchitobiosyldiphosphodolichol.
N,N'-diacetylchitobiosyldiphosphodolichol reacts with GDP-alpha-D-mannose(2-).